broussochalcone A
Homo sapiens, Comparative Toxicogenomics Database, MeSH C106525

Broussochalcone A results in decreased expression of protein:
- AXIN2, CCND1, CTNNB1, MYC (PMID 31163223)

Broussochalcone A results in increased cleavage of protein:
- CASP3, PARP1 (PMID 31163223)

Interactions in context:
- broussochalcone A inhibits the reaction [6-bromoindirubin-3'-oxime results in increased expression of CTNNB1 protein] (PMID 31163223)

Effects on cell and tissue processes:
- broussochalcone A results in increased apoptotic process, in HCT116 Cells (PMID 31163223)
- broussochalcone A results in increased apoptotic process, in Colon, Cell Line, Tumor (PMID 31163223)
- broussochalcone A results in increased apoptotic process, in Liver, Cell Line, Tumor (PMID 31163223)
- broussochalcone A results in decreased cellular metabolic process, in HCT116 Cells (PMID 31163223)
- broussochalcone A results in decreased cellular metabolic process, in Colon, Cell Line, Tumor (PMID 31163223)
- broussochalcone A results in decreased cellular metabolic process, in Liver, Cell Line, Tumor (PMID 31163223)
- broussochalcone A results in increased cysteine-type endopeptidase activity, in HCT116 Cells (PMID 31163223)
- broussochalcone A results in increased cysteine-type endopeptidase activity, in Colon, Cell Line, Tumor (PMID 31163223)
- broussochalcone A results in increased cysteine-type endopeptidase activity, in Liver, Cell Line, Tumor (PMID 31163223)
